Curated chemical-gene interactions, Comparative Toxicogenomics Database
Organism: Rattus norvegicus

Interactions in context:
- the compound analog binds to and results in increased activity of [CHRNA3 protein binds to CHRNB4 protein] (PMID 15615518)
- the compound analog binds to [CHRNA4 protein binds to CHRNB2 protein] (PMID 15615518)

Compound: Anabasine (MeSH D000691)
